18-Carbamoyl-9-hydroxy-3,5,7,11,13,15,17-octaoxo-octadecanoyl-[acp] (cpd09193) in ModelSEED biochemistry

formula C19H22NO10RS, charge 0, mass 425.0; SMILES *SC(=O)CC(=O)CC(=O)CC(=O)CC(O)CC(=O)CC(=O)CC(=O)CC(=O)CC(N)=O

Synonyms: C-9 Reduced nonaketamide

KEGG C12442

Formed in:
- NADH + H+ + 18-Carbamoyl-3,5,7,9,11,13,15,17-octaoxo-octadecanoyl-[acp] <=> NAD + 18-Carbamoyl-9-hydroxy-3,5,7,11,13,15,17-octaoxo-octadecanoyl-[acp] (rxn07132, EC 1.1.1.-)
- NADPH + H+ + 18-Carbamoyl-3,5,7,9,11,13,15,17-octaoxo-octadecanoyl-[acp] <=> NADP + 18-Carbamoyl-9-hydroxy-3,5,7,11,13,15,17-octaoxo-octadecanoyl-[acp] (rxn39742)
Consumed in:
- 18-Carbamoyl-9-hydroxy-3,5,7,11,13,15,17-octaoxo-octadecanoyl-[acp] <=> 2 H2O + Nonaketamide monocyclic intermediate (rxn16049, EC 4.2.1.-)